Curated chemical-gene interactions, Comparative Toxicogenomics Database
Organism: Rattus norvegicus

Interactions in context:
- the compound binds to and results in increased activity of AHR protein (PMID 8866830)
- the compound inhibits the reaction [Tetrachlorodibenzodioxin binds to AHR protein] (PMID 8866830)

Compound: 4'-chloroflavone (MeSH C083064)
